Tamoxifen Action Pathway
Source: PathBank, through Pathway Commons. Organism: Homo sapiens.
Pathway Commons derived these pairs by rule from the database's reactions. Any PMIDs belong to those reactions, and may not test the pair.

Binary relations derived from the pathway's reactions:
- CYP2D6 catalyses a step that precedes the step catalysed by CYP3A4 [PMID 15155557, 15988119, 21606622, 21915887, 23850985, 28478157 and 4 more]; CYP3A5 [PMID 15155557, 15988119, 21606622, 21915887, 23850985, 29285606 and 2 more]; SULT1A1 [PMID 10623578, 11181495, 17279779, 26763401]; UGT1A10 [PMID 12920162, 15625333, 16595712, 21241245]; UGT1A4.
- CYP3A4 catalyses a step that precedes the step catalysed by CYP2D6 [PMID 24246759, 28478157, 31629065]; SULT1A1, UGT1A10.
- CYP3A5 catalyses a step that precedes the step catalysed by CYP2D6 [PMID 28478157, 31629065]; CYP3A4 [PMID 18191104, 26958860, 27485346, 28478157, 31629065, 34189909]; SULT1A1, UGT1A10.
- UDP-alpha-D-glucuronic acid is consumed under control of UGT1A10, UGT1A4.
- 3'-phospho-5'-adenylyl sulfate is consumed under control of SULT1A1 [PMID 11425650].
- tamoxifen is consumed under control of CYP2B6 [PMID 29285606]; CYP2D6 [PMID 14652237, 15632378, 15961252, 19189212, 20123649, 29285606]; CYP3A4 [PMID 20507880, 29285606]; CYP3A5 [PMID 15596297, 29285606]; FMO1, FMO3; UGT1A4 [PMID 15135306].
- afimoxifene is consumed under control of CYP3A4, CYP3A5 [PMID 29285606]; SULT1A1 [PMID 16517757, 30120701]; UGT1A4.
- N-Desmethyltamoxifen is consumed under control of CYP2D6, CYP3A4 [PMID 29285606].
- 4-Hydroxy-N-desmethyltamoxifen is consumed under control of SULT1A1 [PMID 30120701]; UGT1A10.
- UDP-alpha-D-glucuronic acid is used to produce 4-Hydroxytamoxifen-N-glucuronide, UDP, tamoxifen N-beta-D-glucosiduronic acid.
- 3'-phospho-5'-adenylyl sulfate is used to produce 4-Hydroxytamoxifen sulfate, Endoxifen sulfate, adenosine 3',5'-bismonophosphate.
- tamoxifen is used to produce N-Desmethyltamoxifen, UDP, afimoxifene, alpha-Hydroxytamoxifen, formaldehyde, tamoxifen N-beta-D-glucosiduronic acid, tamoxifen N-oxide.
- afimoxifene is used to produce 4-Hydroxy-N-desmethyltamoxifen, 4-Hydroxytamoxifen sulfate, 4-Hydroxytamoxifen-N-glucuronide, UDP, adenosine 3',5'-bismonophosphate, formaldehyde.
- alpha-Hydroxytamoxifen is used to produce Alpha-Hydroxy-tamoxifen-O-glucuronide.
- N-Desmethyltamoxifen is used to produce 4-Hydroxy-N-desmethyltamoxifen, N,N-Didesmethyltamoxifen, formaldehyde.
- 4-Hydroxy-N-desmethyltamoxifen is used to produce Endoxifen sulfate, Norendoxifen, UDP, adenosine 3',5'-bismonophosphate.
- CYP2D6 controls production of 4-Hydroxy-N-desmethyltamoxifen, afimoxifene.
- CYP3A4 controls production of formaldehyde [PMID 9586962]; 4-Hydroxy-N-desmethyltamoxifen, N,N-Didesmethyltamoxifen, N-Desmethyltamoxifen, alpha-Hydroxytamoxifen, tamoxifen N-oxide.
- CYP3A5 controls production of 4-Hydroxy-N-desmethyltamoxifen, N-Desmethyltamoxifen, formaldehyde.
- FMO1 controls production of tamoxifen N-oxide [PMID 15987777].
- FMO3 controls production of tamoxifen N-oxide.
- SULT1A1 controls production of 4-Hydroxytamoxifen sulfate, Endoxifen sulfate, adenosine 3',5'-bismonophosphate.
- UGT1A10 controls production of UDP [PMID 18052085, 19545173, 27556486].
- UGT1A4 controls production of UDP [PMID 1339448, 3082969, 4639028, 6654901, 6796486, 8027054 and 5 more]; 4-Hydroxytamoxifen-N-glucuronide; tamoxifen N-beta-D-glucosiduronic acid [PMID 12433823, 14570768, 15135306].
- UDP-alpha-D-glucuronic acid reacts with 4-Hydroxy-N-desmethyltamoxifen, afimoxifene, tamoxifen.
- 3'-phospho-5'-adenylyl sulfate reacts with 4-Hydroxy-N-desmethyltamoxifen, afimoxifene.

Genes (9): CYP2B6, CYP2D6, CYP3A4, CYP3A5, FMO1, FMO3, SULT1A1, UGT1A10, UGT1A4
Small molecules (18): 3'-phospho-5'-adenylyl sulfate; 4-Hydroxy-N-desmethyltamoxifen; 4-Hydroxytamoxifen sulfate; 4-Hydroxytamoxifen-N-glucuronide; Alpha-Hydroxy-tamoxifen-O-glucuronide; Endoxifen sulfate; N,N-Didesmethyltamoxifen; N-Desmethyltamoxifen; Norendoxifen; UDP; UDP-alpha-D-glucuronic acid; adenosine 3',5'-bismonophosphate; afimoxifene; alpha-Hydroxytamoxifen; formaldehyde; tamoxifen; tamoxifen N-beta-D-glucosiduronic acid; tamoxifen N-oxide